Organism: Geobacillus thermodenitrificans (strain NG80-2)

Sub-pathway: 1,4-dihydroxy-2-naphthoate from chorismate
Step 2 of 7: 2-succinyl-5-enolpyruvyl-6-hydroxy-3-cyclohexene-1-carboxylate synthase, gene menD (GTNG_2773), UniProt A4IS14, EC 2.2.1.9
  isochorismate + 2-oxoglutarate + H(+) = 5-enolpyruvoyl-6-hydroxy-2-succinyl-cyclohex-3-ene-1-carboxylate + CO2 [RHEA:25593]
  Cofactors: Mg(2+), Mn(2+), thiamine diphosphate
  Evidence for the pathway: by sequence model

Pathway: 1,4-dihydroxy-2-naphthoate biosynthesis (quinol/quinone metabolism) in Geobacillus thermodenitrificans (strain NG80-2).
